EC 3.1.3.11: fructose-bisphosphatase (BRENDA) (part 2 of 17)
Inhibitors (-) in Homo sapiens: 2-amino-4-[2-(5-monophenyl-monoamino-phosphono)furanyl]-5-isobutylthiazole [Dang 2011]; 2-amino-4-[2-(5-monophenylphosphono)furanyl]-5-isobutylthiazole [Dang 2011]; 2-amino-4-[2-(6-phosphono)pyridyl]thiazole [Dang 2011]; 2-amino-4-[2-[5-(1-(4-pyridyl)-1,3-propyl)phosphono]furanyl]-5-isobutylthiazole [Dang 2011]; 2-amino-4-[2-[5-bis(1-(1-ethoxycarbonyloxy)ethyl)phosphono]-furanyl]-5-isobutyl-thiazole [Dang 2011]; 2-amino-4-[2-[5-bis(ethoxycarbonyloxymethyl)phosphono]-furanyl]-5-isobutyl-thiazole [Dang 2011]; 2-amino-4-[2-[5-bis(phenoxycarbonyloxymethyl)phosphono]-furanyl]-5-isobutyl-thiazole [Dang 2011]; 2-amino-5-(2,2,2-trifluoroethyl)-4-[2-(5-phosphono)furanyl]-thiazole [Dang 2011]; 2-amino-5-(2-furanyl)-4-[2-(5-phosphono)furanyl]thiazole [Dang 2011]; 2-amino-5-(2-methoxyphenyl)-4-[2-(5-phosphono)furanyl]-thiazole [Dang 2011]; 2-amino-5-(2-naphthyl)-4-[2-(5-phosphono)furanyl]thiazole [Dang 2011]; 2-amino-5-(2-thienyl)-4-[(N-phosphonomethyl)carbamoyl]-thiazole [Dang 2011]; 2-amino-5-(2-thienyl)-4-[2-(5-phosphono)furanyl]thiazole [Dang 2011]; 2-amino-5-(3-methoxyphenyl)-4-[2-(5-phosphono)furanyl]-thiazole [Dang 2011]; 2-amino-5-(4-acetylphenyl)-4-[2-(5-phosphono)furanyl]thiazole [Dang 2011]; 2-amino-5-(4-chlorophenyl)-4-[2-(5-phosphono)furanyl]thiazole [Dang 2011]; 2-amino-5-(4-fluorophenyl)-4-[2-(5-phosphono)furanyl]thiazole [Dang 2011]; 2-amino-5-(4-methanesulfonyl)-4-[2-(5-phosphono)furanyl]thiazole [Dang 2011]; 2-amino-5-(4-methoxycarbonylphenyl)-4-[2-(5-phosphono)-furanyl]thiazole [Dang 2011]; 2-amino-5-(4-methoxyphenyl)-4-[2-(5-phosphono)furanyl]-thiazole [Dang 2011]; 2-amino-5-(4-methylthiophenyl)-4-[2-(5-phosphono)furanyl]-thiazole [Dang 2011]; 2-amino-5-(4-phenylphenyl)-4-[2-(5-phosphono)furanyl]thiazole [Dang 2011]; 2-amino-5-(4-tert-butylphenyl)-4-[2-(5-phosphono)furanyl]-thiazole [Dang 2011]; 2-amino-5-(N-morpholinyl)-4-[2-(5-phosphono)furanyl]thiazole [Dang 2011]; 2-amino-5-benzyl-4-[2-(5-phosphono)furanyl]thiazole [Dang 2011]; 2-amino-5-benzyloxycarbonyl-4-[2-(5-phosphono)furanyl]-thiazole [Dang 2011]; 2-amino-5-bromo-4-[2-(5-phosphono)furanyl]thiazole [Dang 2011]; 2-amino-5-chloro-4-[2-(5-phosphono)furanyl]thiazole [Dang 2011]; 2-amino-5-cyclobutyl-4-[2-(5-phosphono)furanyl]thiazole [Dang 2011]; 2-amino-5-cyclohexyl-4-[2-(5-phosphono)furanyl]thiazole [Dang 2011]; 2-amino-5-cyclohexylmethyl-4-[2-(5-phosphono)furanyl]-thiazole [Dang 2011]; 2-amino-5-cyclopentyl-4-[2-(5-phosphono)furanyl]thiazole [Dang 2011]; 2-amino-5-cyclopentylmethyl-4-[2-(5-phosphono)furanyl]-thiazole [Dang 2011]
Inhibitors (-) in Homo sapiens: 2-amino-5-cyclopropylmethyl-4-[2-(5-phosphono)furanyl]-thiazole [Dang 2011]; 2-amino-5-ethylthio-4-[2-(5-phosphono)furanyl]thiazole [Dang 2011]; 2-amino-5-hydroxymethyl-4-[2-(5-phosphono)furanyl]thiazole [Dang 2011]; 2-amino-5-iodo-4-[2-(5-phosphono)furanyl]thiazole [Dang 2011]; 2-amino-5-isopropyl- 4-[1-(4-methoxy-3-phosphono)phenyl]-thiazole [Dang 2011]; 2-amino-5-isopropyl-4-[2-(5-phosphono)furanyl]thiazole [Dang 2011]; 2-amino-5-isopropylthio-4-[2-(5-phosphono)furanyl]thiazole hydrobromide [Dang 2011]; 2-amino-5-methyl-4-[2-(5-phosphono)furanyl]thiazole [Dang 2011]; 2-amino-5-neopentyl-4-[2-(5-phosphono)furanyl]thiazole [Dang 2011]; 2-amino-5-phenyl- 4-[1-(4-fluoro-3-phosphono)phenyl]thiazole [Dang 2011]; 2-amino-5-phenyl-4-[2-(5-methyl-4-phosphono)oxazolyl]-thiazole [Dang 2011]; 2-amino-5-phenyl-4-[3-(1-phosphono)pyrrolyl]thiazole [Dang 2011]; 2-amino-5-phenylthio-4-[2-(5-phosphono)furanyl]thiazole [Dang 2011]; 2-amino-5-propyl- 4-[1-(4-methyl-3-phosphono)phenyl]thiazole [Dang 2011]; 2-amino-5-propyl-4-phosphonomethoxycarbonylthiazole [Dang 2011]; 2-amino-5-propyl-4-[1-(3-phosphono)phenyl]thiazole [Dang 2011]; 2-amino-5-propyl-4-[2-(5-phosphono)furanyl]thiazole [Dang 2011]; 2-amino-5-tert-butylthio-4-[2-(5-phosphono)furanyl]thiazole [Dang 2011]; 2-amino-5-[(4-morpholinyl)methyl]-4-[2-(5-phosphono)furanyl]-thiazole dihydrobromide [Dang 2011]; 2-amino-5-[(N,N-dimethyl)carbamoyl]-4-[2-(5-phosphono)-furanyl]thiazole [Dang 2011]; 2-bromo-5-isobutyl-4-[2-(5-phosphono)furanyl]thiazole [Dang 2011]; 2-carbamoyl-5-isobutyl-4-[2-(5-phosphono)furanyl]thiazole [Dang 2011]; 2-chloro-5-isobutyl-4-[2-(5-phosphono)furanyl]thiazole [Dang 2011]; 2-cyano-5-isobutyl-4-[2-(5-phosphono)furanyl]thiazole [Dang 2011]; 2-ethyl-5-isobutyl-4-[2-(5-phosphono)furanyl]thiazole [Dang 2011]; 2-hydroxymethyl-5-isobutyl-4-[2-(5-phosphono)furanyl]thiazole [Dang 2011]; 2-methyl-5-isobutyl-4-[2-(5-phosphono)furanyl]-thiazole [Dang 2011]; 2-methylamino-5-isobutyl-4-[2-(5-hosphono)furanyl]thiazole [Dang 2011]; 2-methylthio-5-isobutyl-4-[2-(5-phosphono)furanyl]thiazole [Dang 2011]; 2-phenyl-5-isobutyl-4-[2-(5-phosphono)furanyl]thiazole [Dang 2011]; 2-thiocarbamoyl-5-isobutyl-4-[2-(5-phosphono)furanyl]thiazole [Dang 2011]; 2-vinyl-5-isobutyl-4-[2-(5-phosphono)furanyl]thiazole [Dang 2011]; 5-isobutyl-4-[2-(5-phosphono)furanyl]thiazole [Dang 2011]; ethyl 4-[5-[2-amino-5-(2-methylpropyl)-1,3-thiazol-4-yl]furan-2-yl]-2,2,6,6-tetramethyl-7-oxo-8-oxa-3,5-diaza-4-phosphadecan-1-oate 4-oxide (non-preferred name) [Dang 2011]
Inhibitors (-) in Homo sapiens: ethyl 4-[5-[2-amino-5-(2-methylpropyl)-1,3-thiazol-4-yl]furan-2-yl]-2,6-dimethyl-7-oxo-8-oxa-3,5-diaza-4-phosphadecan-1-oate 4-oxide (non-preferred name) [Dang 2011]; ethyl 4-[5-[2-amino-5-(2-methylpropyl)-1,3-thiazol-4-yl]furan-2-yl]-7-oxo-8-oxa-3,5-diaza-4-phosphadecan-1-oate 4-oxide (non-preferred name) [Dang 2011]; synthesis and evaluation of a series of phosphonic acid-containing thiazoles as enzyme inhibitors, structure-guided drug design approach, optimization of both the thiazole FBPase inhibitors and their prodrugs, overview [Dang 2011]; propan-2-yl 4-[5-[2-amino-5-(2-methylpropyl)-1,3-thiazol-4-yl]furan-2-yl]-9-methyl-7-oxo-3,5,8-trioxa-4-phosphadecan-1-oate 4-oxide [Dang 2011]; tert-butyl 4-[5-[2-amino-5-(2-methylpropyl)-1,3-thiazol-4-yl]furan-2-yl]-9,9-dimethyl-7-oxo-3,5,8-trioxa-4-phosphadecan-1-oate 4-oxide [Dang 2011]; [5-(2-amino-5-phenyl-1,3-thiazol-4-yl)furan-2-yl]phosphonic acid [Dang 2011]; [5-(2-amino-5-propyl-1,3-thiazol-4-yl)thiophen-2-yl]phosphonic acid [Dang 2011]; [5-[2-amino-5-(ethoxycarbonyl)-1,3-thiazol-4-yl]furan-2-yl]phosphonic acid [Dang 2011]; [5-[2-amino-5-(propylsulfanyl)-1,3-thiazol-4-yl]furan-2-yl]phosphonic acid [Dang 2011]; [5-[5-(2-methylpropyl)-2-phenyl-1,3-thiazol-4-yl]furan-2-yl]phosphonic acid [Dang 2011]; 3-ethyl-5-isobutyl-7-nitro-1H-indole-2-carboxylic acid (molecular modeling of binding mode. The key hydrogen bonding interactions are observed between the carboxylate and residues Thr 27, Lys 112 and Arg 140, which are also recognized by the phosphate group in AMP. This hydrogen bonding network may make crucial contributions to the binding affinity. The indole ring is situated in a hydrophobic pocket involved in residues Leu30 and Leu34. The 7-nitro group interacted with the hydroxyl group of Thr31 via a hydrogen bond) [Bie 2014]; 5-(1H-tetrazol-5-yl)-N-(3-(5-p-tolyl-1,3,4-oxadiazol-2-yl)phenyl)pentanamide [Liao 2014]; 6-hydroxy-N-(3-(5-p-tolyl-1,3,4-oxadiazol-2-yl)phenyl)hexanamide [Liao 2014]; 6-oxo-6-(3-(5-p-tolyl-1,3,4-oxadiazol-2-yl)phenylamino)hexanoic acid [Liao 2014]; Ca2+ (Ca2+ affects conformation of the catalytic loop 52-72 of muscle FBPase and inhibits its activity by competing with activatory divalent cations, e.g. Mg2+ and Zn2+. Aldolase associates with FBPase in its active form, i.e. with loop 52-72 in the engaged conformation, while Ca2+ stabilizes the disengaged-like form of the loop) [Rakus 2013]; D-fructose 2,6-bisphosphate [Ruf 2016]; AMP (inactive, AMP-associated T state of the enzyme, AMP binding results in improved thermal stability of muscle FBPase) [Barciszewski 2016]
Inhibitors (-) in Homo sapiens: mammalian muscle FBPase is about 100times more susceptible to the allosteric inhibitors AMP and NAD+ and about 1000times more sensitive to inhibition by Ca2+ than the liver isozyme [Barciszewski 2016]; NAD+ [Barciszewski 2016]; (4-[3-(6,7-diethoxy-quinazolin-4-ylamino)-phenyl]-thiazol-2-yl)-methanol (i.e. PFE, allosteric inhibitor) [Topaz 2019a]; AMP (allosteric inhibitor) [Topaz 2019a]; D-fructose 2,6-bisphosphate (a natural heterotropic inhibitor) [Topaz 2019a]; the FBPase pig kidney tetramer overlay of human and pig kidney (PDB IDs 1FTA and 1KZ8, respectively) show nearly identical orientation and conformation in the active site, AMP allosteric binding site, and inhibitor (4-[3-(6,7-diethoxy-quinazolin-4-ylamino)-phenyl]-thiazol-2-yl)-methanol allosteric binding site architecture [Topaz 2019a]; 1-(cyclopropyl)methyl-3-(2-carboxyethyl)-7-nitro-1H-indole-2-carboxylic acid [Bie 2015]; 1-benzyl-3-(2-carboxyethyl)-7-nitro-1H-indole-2-carboxylic acid [Bie 2015]; 3-(2-(ethoxycarbonyl)-7-nitro-1H-indol-3-yl)propanoic acid [Bie 2015]; 3-(2-carboxyethyl)-4,6-dichloro-1H-indole-2-carboxylic acid (MDL-29951) [Bie 2015]; 3-(2-carboxyethyl)-4-(2-fluorophenyl)-7-nitro-1H-indole-2-carboxylic acid [Bie 2015]; 3-(2-carboxyethyl)-4-(2-methylpropyl)-7-nitro-1H-indole-2-carboxylic acid [Bie 2015]; 3-(2-carboxyethyl)-4-(3-fluorophenyl)-7-nitro-1H-indole-2-carboxylic acid [Bie 2015]; 3-(2-carboxyethyl)-4-(3-methoxyanilino)-7-nitro-1H-indole-2-carboxylic acid [Bie 2015]; 3-(2-carboxyethyl)-4-(3-methoxyphenyl)-7-nitro-1H-indole-2-carboxylic acid [Bie 2015]; 3-(2-carboxyethyl)-4-(4-fluorophenyl)-7-nitro-1H-indole-2-carboxylic acid [Bie 2015]; 3-(2-carboxyethyl)-4-(4-methoxyanilino)-7-nitro-1H-indole-2-carboxylic acid [Bie 2015]; 3-(2-carboxyethyl)-4-(4-methoxyphenyl)-7-nitro-1H-indole-2-carboxylic acid [Bie 2015]; 3-(2-carboxyethyl)-4-chloro-7-nitro-1H-indole-2-carboxylic acid [Bie 2015]; 3-(2-carboxyethyl)-4-ethyl-7-nitro-1H-indole-2-carboxylic acid [Bie 2015]; 3-(2-carboxyethyl)-4-isobutyl-7-nitro-1H-indole-2-carboxylic acid [Bie 2015]; 3-(2-carboxyethyl)-5-(2-methylpropyl)-7-nitro-1H-indole-2-carboxylic acid [Bie 2015]; 3-(2-carboxyethyl)-5-bromo-7-nitro-1H-indole-2-carboxylic acid [Bie 2015]; 3-(2-carboxyethyl)-5-chloro-7-nitro-1H-indole-2-carboxylic acid [Bie 2015]; 3-(2-carboxyethyl)-5-ethyl-7-nitro-1H-indole-2-carboxylic acid [Bie 2015]; 3-(2-carboxyethyl)-5-ethyl-7-nitro-1H-indole-2-carboxylicacid [Bie 2015]; 3-(2-carboxyethyl)-5-isobutyl-7-nitro-1H-indole-2-carboxylic acid [Bie 2015]
Inhibitors (-) in Homo sapiens: 3-(2-carboxyethyl)-5-nitro-1H-indole-2-carboxylic acid [Bie 2015]; 3-(2-carboxyethyl)-5-phenylamino-7-nitro-1H-indole-2-carboxylic acid [Bie 2015]; 3-(2-carboxyethyl)-7-nitro-1H-indole-2-carboxylic acid [Bie 2015]; 3-(2-carboxyethyl)-7-nitro-4-(3-methoxyphenylamino)-1H-indole-2-carboxylic acid [Bie 2015]; 3-(2-carboxyethyl)-7-nitro-4-(3-nitrophenyl)-1H-indole-2-carboxylic acid [Bie 2015]; 3-(2-carboxyethyl)-7-nitro-4-(4-methoxyphenylamino)-1H-indole-2-carboxylic acid [Bie 2015]; 3-(2-carboxyethyl)-7-nitro-4-(4-nitrophenyl)-1H-indole-2-carboxylic acid [Bie 2015]; 3-(2-carboxyethyl)-7-nitro-4-phenyl-1H-indole-2-carboxylic acid [Bie 2015]; 3-(2-carboxyethyl)-7-nitro-4-phenylamino-1H-indole-2-carboxylic acid [Bie 2015]; 3-(2-carboxyethyl)-7-nitro-5-phenyl-1H-indole-2-carboxylic acid [Bie 2015]; 4-anilino-3-(2-carboxyethyl)-7-nitro-1H-indole-2-carboxylic acid [Bie 2015]; 5-anilino-3-(2-carboxyethyl)-7-nitro-1H-indole-2-carboxylic acid [Bie 2015]; 5-bromo-3-(2-carboxyethyl)-7-nitro-1H-indole-2-carboxylic acid [Bie 2015]; 7-amino-3-(2-carboxyethyl)-1H-indole-2-carboxylic acid [Bie 2015]; ethyl 2-[((5-[2-amino-5-(2,2-dimethylpropanoyl)-1,3-thiazol-4-yl]furan-2-yl)[(1-ethoxy-2-methyl-1-oxopropan-2-yl)amino]phosphoryl)amino]-2-methylpropanoate (MB07803) [Bie 2015]; a series of novel indole derivatives is designed and synthesized as inhibitors of fructose-1,6-bisphosphatase (FBPase), structure-activity relationships, molecular docking, overview. No inhibition by 3-(2-carboxyethyl)-4-nitro-1H-indole-2-carboxylic acid and 3-(2-carboxyethyl)-6-nitro-1H-indole-2-carboxylic acid [Bie 2015]; 2',3'-O-(2,4,6-trinitrophenyl)adenosine 5'-monophosphate (able to bind not only to the AMP allosteric site but also to the fructose-1,6-bisphosphate active site) [Han 2016]; AMP (allosteric inhibition. The fluorescent AMP analogue, 2',3'-O-(2,4,6-trinitrophenyl)adenosine 5'-monophosphate (TNP-AMP), is used as a fluorescent probe as it is able to competitively inhibit AMP binding to the AMP allosteric site) [Han 2016]; fructose-2,6-bisphosphate [Han 2016]; the FBP active site works by stabilizing the FBPase, and the allosteric site impairs the activity of FBPase through its binding of a nonsubstrate molecule. Competitive inhibition of AMP, fructose 1,6-bisphosphate, or fructose 6-phosphate binding to FBPase with fluorescent AMP analogue, 2',3'-O-(2,4,6-trinitrophenyl)adenosine 5'-monophosphate (TNP-AMP)-binding FBPase [Han 2016]; TNP-AMP (a fluorescent AMP analogue, 2',3'-O-(2,4,6-trinitrophenyl)adenosine 5'-monophosphate (TNP-AMP), is used as a fluorescent probe as it is able to competitively inhibit AMP binding to the AMP allosteric site. AMP and fructose 1,6-bisphosphate both can reduce the fluorescence from the bound TNP-AMP through competition for FBPase, suggesting that TNP-AMP binds not only to the AMP allosteric site but also to the FBP active site. The residue K274 is very important for TNP-AMP to bind to the active site of FBPase. When the residue K274 is mutated to L274, TNP-AMP cannot bind to the active site, but can bind to the allosteric site) [Han 2016]
Ki in Homo sapiens: 0.0006 mM for AMP (pH 7.5, 30°C, recombinant enzyme) [Zhang 2000]; 0.0011 mM for 2,5-dichloro-N-(5-chloro-1,3-benzoxazol-2-yl)benzenesulfonamide [von Geldern 2006]; 0.00013 mM for D-fructose 1,6-bisphosphate (muscle enzyme mutant T177M/Q179C, pH 7.5, 37°C) [Rakus 2005a]; 0.00016 mM for D-fructose 1,6-bisphosphate (muscle enzyme mutant K20E/T177M/Q179C, pH 7.5, 37°C) [Rakus 2005a]; 0.00016 mM for D-fructose 1,6-bisphosphate (wild-type muscle enzyme, pH 7.5, 37°C) [Rakus 2005a]; 0.00017 mM for D-fructose 1,6-bisphosphate (muscle enzyme mutant K20E, pH 7.5, 37°C) [Rakus 2005a]; 0.00018 mM for D-fructose 1,6-bisphosphate (liver enzyme mutant E20K/M177T/C179Q, pH 7.5, 37°C) [Rakus 2005a]; 0.00019 mM for D-fructose 1,6-bisphosphate (liver enzyme mutant M177T/C179Q, pH 7.5, 37°C) [Rakus 2005a]; 0.00023 mM for D-fructose 1,6-bisphosphate (wild-type liver enzyme, pH 7.5, 37°C) [Rakus 2005a]; 0.00024 mM for D-fructose 1,6-bisphosphate (liver enzyme mutant E20K, pH 7.5, 37°C) [Rakus 2005a]; 0.000031 mM for AMP (wild-type, pH 7.0, 37°C, Hill-coefficient 1.9) [Rakus 2013]; 0.00081 mM for AMP (mutant Y57W, pH 7.0, 37°C, Hill-coefficient 2.0) [Rakus 2013]; 0.00098 mM for Ca2+ (wild-type, pH 7.0, 37°C, Hill-coefficient 1.49) [Rakus 2013]; 0.021 mM for Ca2+ (mutant Y57W, pH 7.0, 37°C, Hill-coefficient 1.84) [Rakus 2013]; 0.029 mM for D-fructose 1,6-bisphosphate (mutant Y57W, pH 7.0, 37°C) [Rakus 2013]; 0.035 mM for D-fructose 1,6-bisphosphate (wild-type, pH 7.0, 37°C) [Rakus 2013]
IC50 in Homo sapiens: 0.00053 mM for (3-Chloro-4-fluoro-phenyl)-(6,7-diethoxy-quinazolin-4-yl)-amine (IC50: 0.00053 mM) [Wright 2001]; 0.0009 mM for (6,7-Dimethoxy-quinazolin-4-yl)-(3-ethynyl-phenyl)-amine (IC50: 0.0009 mM) [Wright 2001]; 0.001 mM for (3-Bromo-phenyl)-(6,7-dimethoxy-quinazolin-4-yl)-amine (IC50: 0.001 mM) [Wright 2001]; 0.0013 mM for (3-Chloro-phenyl)-(6,7-dimethoxy-quinazolin-4-yl)-amine (IC50: 0.0013 mM) [Wright 2001]; 0.0016 mM for (3-Chloro-phenyl)-(6,7-diethoxy-quinazolin-4-yl)-amine (IC50: 0.0016 mM) [Wright 2001]; 0.0017 mM for (3-Bromo-phenyl)-(6,7-diethoxy-quinazolin-4-yl)-amine (IC50: 0.0017 mM) [Wright 2001]; 0.0021 mM for (6,7-Diethoxy-quinazolin-4-yl)-(3-iodo-phenyl)-amine (IC50: 0.0021 mM) [Wright 2001]; 0.0024 mM for (6,7-Diethoxy-quinazolin-4-yl)-(3-ethynyl-phenyl)-amine (IC50: 0.0024 mM) [Wright 2001]; 0.0029 mM for (3-Bromo-phenyl)-[6-(2-methoxy-ethoxy)-quinazolin-4-yl]-amine (IC50: 0.0029 mM) [Wright 2001]; 0.0039 mM for (3-Bromo-phenyl)-(7-ethoxy-6-nitro-quinazolin-4-yl)-amine (IC50: 0.0039 mM) [Wright 2001]; 0.0045 mM for (3-Bromo-phenyl)-(6,7-dimethoxy-2-methyl-quinazolin-4-yl)-amine (IC50: 0.0045 mM) [Wright 2001]; 0.0055 mM for (3-Bromo-phenyl)-[7-methoxy-6-(2-methoxy-ethoxy)-quinazolin-4-yl]-amine (IC50: 0.0055 mM) [Wright 2001]; 0.0092 mM for (6,7-Diethoxy-quinazolin-4-yl)-(3-fluoro-phenyl)-amine (IC50: 0.0092 mM) [Wright 2001]; 0.0119 mM for N4-(3-Bromo-phenyl)-7-chloro-quinazoline-4,6-diamine (IC50: 0.0119 mM) [Wright 2001]; 0.00057 mM for N-[7-(3-aminophenyl)-5-methoxy-1,3-benzoxazol-2-yl]-2,5-dichlorobenzenesulfonamide [Lai 2006]; 0.0013 mM for 3-chloro-N-(5-chloro-1,3-benzoxazol-2-yl)benzenesulfonamide [Lai 2006]; 0.0013 mM for N-[7-(4-aminophenyl)-5-methoxy-1,3-benzoxazol-2-yl]-2,5-dichlorobenzenesulfonamide [Lai 2006]; 0.0017 mM for 2,5-dichloro-N-[7-(3-hydroxyphenyl)-5-methoxy-1,3-benzoxazol-2-yl]benzenesulfonamide [Lai 2006]; 0.0018 mM for N-(5-chloro-1,3-benzoxazol-2-yl)-3-nitrobenzenesulfonamide [Lai 2006]; 0.0018 mM for 2,5-dichloro-N-[7-(4-hydroxyphenyl)-5-methoxy-1,3-benzoxazol-2-yl]benzenesulfonamide [Lai 2006]; 0.0019 mM for N-(5-bromo-1,3-benzoxazol-2-yl)-2,5-dichlorobenzenesulfonamide [Lai 2006]; 0.0025 mM for N-(5-chloro-1,3-benzoxazol-2-yl)naphthalene-2-sulfonamide [Lai 2006]; 0.0026 mM for N-[7-[3-(aminomethyl)phenyl]-5-methoxy-1,3-benzoxazol-2-yl]-2,5-dichlorobenzenesulfonamide [Lai 2006]; 0.0028 mM for N-(5-chloro-1,3-benzoxazol-2-yl)-4-fluorobenzenesulfonamide [Lai 2006]; 0.0034 mM for 2,5-dichloro-N-(5-chloro-1,3-benzoxazol-2-yl)benzenesulfonamide [Lai 2006]
IC50 in Homo sapiens: 0.0034 mM for N-(5-chloro-1,3-benzoxazol-2-yl)anthracene-2-sulfonamide [Lai 2006]; 0.0035 mM for 2,5-dichloro-N-[5-methoxy-7-(4-methoxypyridin-3-yl)-1,3-benzoxazol-2-yl]benzenesulfonamide [Lai 2006]; 0.0038 mM for N-(5-chloro-1,3-benzoxazol-2-yl)biphenyl-2-sulfonamide [Lai 2006]; 0.004 mM for N-(5-chloro-1,3-benzoxazol-2-yl)biphenyl-4-sulfonamide [Lai 2006]; 0.004 mM for 2,5-dichloro-N-[5-(3-furyl)-1,3-benzoxazol-2-yl]benzenesulfonamide [Lai 2006]; 0.006 mM for N-(5-chloro-1,3-benzoxazol-2-yl)-2-cyanobenzenesulfonamide [Lai 2006]; 0.0062 mM for N-(5-chloro-1,3-benzoxazol-2-yl)-4-methylbenzenesulfonamide [Lai 2006]; 0.0064 mM for 2,5-dichloro-N-(5-methyl-1,3-benzoxazol-2-yl)benzenesulfonamide [Lai 2006]; 0.0065 mM for 2-bromo-N-(5-chloro-1,3-benzoxazol-2-yl)benzenesulfonamide [Lai 2006]; 0.0067 mM for N-(5-chloro-1,3-benzoxazol-2-yl)-4-(3-furyl)benzenesulfonamide [Lai 2006]; 0.0077 mM for N-(5-chloro-1,3-benzoxazol-2-yl)benzenesulfonamide [Lai 2006]; 0.0078 mM for N-(5-chloro-1,3-benzoxazol-2-yl)-4-(trifluoromethoxy)benzenesulfonamide [Lai 2006]; 0.008 mM for 2,5-dichloro-N-(6-methoxy-1,3-benzoxazol-2-yl)benzenesulfonamide [Lai 2006]; 0.0081 mM for 2,5-dichloro-N-(6-chloro-1,3-benzoxazol-2-yl)benzenesulfonamide [Lai 2006]; 0.0094 mM for N-(5-chloro-1,3-benzoxazol-2-yl)-1-methyl-1H-imidazole-4-sulfonamide [Lai 2006]; 0.0098 mM for N-(5-chloro-1,3-benzoxazol-2-yl)biphenyl-3-sulfonamide [Lai 2006]; 0.01 mM for 2,5-dichloro-N-(6-methyl-1,3-benzoxazol-2-yl)benzenesulfonamide [Lai 2006]; 0.012 mM for N-[4-[[(5-chloro-1,3-benzoxazol-2-yl)amino]sulfonyl]phenyl]butanamide [Lai 2006]; 0.013 mM for N-(5-chloro-1,3-benzoxazol-2-yl)thiophene-2-sulfonamide [Lai 2006]; 0.023 mM for N-(5-chloro-1,3-benzoxazol-2-yl)-2-(1H-imidazol-1-yl)benzenesulfonamide [Lai 2006]; 0.024 mM for 4-tert-butyl-N-(5-chloro-1,3-benzoxazol-2-yl)benzenesulfonamide [Lai 2006]; 0.032 mM for N-(5-tert-butyl-1,3-benzoxazol-2-yl)-2,5-dichlorobenzenesulfonamide [Lai 2006]; 0.055 mM for 2,5-dichloro-N-(4-methyl-1,3-benzoxazol-2-yl)benzenesulfonamide [Lai 2006]; 0.000016 mM for [5-(2-amino-5-isobutyl-1,3-thiazol-4-yl)-2-furyl]phosphonic acid (non-competitive) [van Poelje 2007]; 0.00022 mM for 2-(2-aminoethyl)-6,7-diethoxy-N-[3-(2-methyl-1,3-thiazol-4-yl)phenyl]quinazolin-4-amine (uncompetitive) [van Poelje 2007]; 0.00057 mM for N-[6-(4-aminophenyl)-5-methoxy-1,3-benzoxazol-2-yl]-2,5-dichlorobenzenesulfonamide (non-competitive) [van Poelje 2007]; 0.00187 mM for 2-[(3S,11aS)-3-(4-hydroxybenzyl)-1,4-dioxo-1,3,4,6,11,11a-hexahydro-2H-pyrazino[1,2-b]isoquinolin-2-yl]-N-[2-(4-hydroxyphenyl)ethyl]pentanamide (uncompetitive) [van Poelje 2007]
IC50 in Homo sapiens: 0.0025 mM for N-(5-chloro-1,3-benzoxazol-2-yl)naphthalene-2-sulfonamide (non-competitive) [van Poelje 2007]; 0.0025 mM for 3-(2-carboxyethyl)-4,6-dichloro-1H-indole-2-carboxylic acid (non-competitive) [van Poelje 2007]; 0.0026 mM for N,N'-bis(6,7-diethoxy-2,3-dihydro-1H-cyclopenta[b]quinolin-9-yl)pentane-1,5-diamine (uncompetitive) [van Poelje 2007]; 0.0034 mM for 2,5-dichloro-N-(5-chloro-1,3-benzoxazol-2-yl)benzenesulfonamide (non-competitive) [van Poelje 2007]; 0.012 mM for [(2R,3S,4R,5R)-5-[4-(aminocarbonyl)-1H-imidazol-1-yl]-3,4-dihydroxytetrahydrofuran-2-yl]methyl dihydrogen phosphate [van Poelje 2007]; 0.00009 mM for [5-(4-amino-1-tert-butyl-7-ethyl-5-fluoro-2,3-dihydro-1H-benzimidazol-2-yl)-2-furyl]phosphonate [Erion 2007]; 0.0011 mM for [5-[6-amino-9-(2,2-dimethylpropyl)-8,9-dihydro-7H-purin-8-yl]-2-furyl]phosphonate [Erion 2007]; 0.0012 mM for [5-[6-amino-9-(2-cyclohexylethyl)-8,9-dihydro-7H-purin-8-yl]-2-furyl]phosphonate [Erion 2007]; 0.0016 mM for [5-(4-amino-1-tert-butyl-2,3-dihydro-1H-benzimidazol-2-yl)-2-furyl]phosphonate [Erion 2007]; 0.0022 mM for [5-(6-amino-9-tert-butyl-8,9-dihydro-7H-purin-8-yl)-2-furyl]phosphonate [Erion 2007]; 0.005 mM for [5-[6-amino-9-(2-phenylethyl)-8,9-dihydro-7H-purin-8-yl]-2-furyl]phosphonate [Erion 2007]; 0.015 mM for [5-[6-amino-9-(2-phenylethyl)-8,9-dihydro-7H-purin-8-yl]-2-furyl]phosphonate [Erion 2007]; 0.026 mM for [3-[6-amino-9-(2-cyclohexylethyl)-8,9-dihydro-7H-purin-8-yl]propyl]phosphonate [Erion 2007]; 0.097 mM for [2-[[6-amino-9-(2-cyclohexylethyl)-8,9-dihydro-7H-purin-8-yl]amino]ethyl]phosphonate [Erion 2007]; 0.5 mM for [2-[(6-amino-8,9-dihydro-7H-purin-8-yl)amino]ethyl]phosphonate [Erion 2007]; 0.000014 mM for [5-(2-amino-5-phenyl-1,3-thiazol-4-yl)-2-furyl]phosphonic acid [Dang 2007]; 0.00003 mM for [5-(2-amino-5-propyl-1,3-thiazol-4-yl)-2-furyl]phosphonic acid [Dang 2007]; 0.000039 mM for [5-[2-amino-5-(2-methylpropyl)-1,3-selenazol-4-yl]furan-2-yl]phosphonic acid [Dang 2007]; 0.000042 mM for [5-(6-amino-3-phenylpyridin-2-yl)-2-furyl]phosphonic acid [Dang 2007]; 0.00012 mM for [5-(2-amino-5-isobutyl-1,3-oxazol-4-yl)-2-furyl]phosphonic acid [Dang 2007]; 0.00045 mM for [5-(2-amino-1,3-thiazol-4-yl)-2-furyl]phosphonic acid [Dang 2007]; 0.0005 mM for [5-(5-isobutyl-1,3-thiazol-4-yl)-2-furyl]phosphonic acid [Dang 2007]; 0.001 mM for AMP [Dang 2007]; 0.005 mM for [5-(2-amino-5-isobutyl-1H-imidazol-4-yl)-2-furyl]phosphonic acid [Dang 2007]; 0.005 mM for [5-(1,3-thiazol-4-yl)-2-furyl]phosphonic acid [Dang 2007]
IC50 in Homo sapiens: 0.016 mM for 2-amino-5-isobutyl-4-[2-(5-phosphono)furanyl]thiazole [Dang 2007]; 0.00014 mM for AMP (mutant DELTA3) [Gizak 2008]; 0.00016 mM for AMP (wild-type enzyme) [Gizak 2008]; 0.00016 mM for AMP (wild-type muscle enzyme) [Gizak 2008]; 0.00033 mM for AMP (mutant DELTA4) [Gizak 2008]; 0.00077 mM for Ca2+ (mutant DELTA4) [Gizak 2008]; 0.00081 mM for AMP (mutant DELTA5) [Gizak 2008]; 0.00091 mM for Ca2+ (wild-type muscle enzyme) [Gizak 2008]; 0.00099 mM for Ca2+ (mutant DELTA3) [Gizak 2008]; 0.00131 mM for Ca2+ (mutant DELTA6) [Gizak 2008]; 0.00137 mM for Ca2+ (mutant DELTA5) [Gizak 2008]; 0.00139 mM for AMP (mutant DELTA6) [Gizak 2008]; 0.00197 mM for AMP (mutant DELTA10) [Gizak 2008]; 0.00218 mM for Ca2+ (mutant DELTA7) [Gizak 2008]; 0.00393 mM for AMP (mutant DELTA7) [Gizak 2008]; 0.00425 mM for AMP (mutant DELTA8) [Gizak 2008]; 0.00506 mM for AMP (wild-type liver enzyme) [Gizak 2008]; 0.00689 mM for Ca2+ (wild-type liver enzyme, biphasic inhibition by Ca2+) [Gizak 2008]; 0.00731 mM for Ca2+ (mutant DELTA10) [Gizak 2008]; 0.934 mM for Ca2+ (wild-type liver enzyme, biphasic inhibition by Ca2+) [Gizak 2008]; 0.000001 mM for [5-[2-amino-5-(2-methylpropyl)-1,3-thiazol-4-yl]furan-2-yl]phosphonic acid [Tsukada 2009]; 0.000013 mM for 2-amino-4,5-dihydronaphtho[1,2-d][1,3]thiazol-8-yl dihydrogen phosphate [Tsukada 2009]; 0.000022 mM for 2-amino-5,6-dihydro-4H-benzo[6,7]cyclohepta[1,2-d][1,3]thiazol-9-yl dihydrogen phosphate [Tsukada 2009]; 0.000047 mM for [(2-amino-4,5-dihydronaphtho[1,2-d][1,3]thiazol-8-yl)(difluoro)methyl]phosphonic acid [Tsukada 2009]; 0.00007 mM for 2-amino-8H-indeno[1,2-d][1,3]thiazol-4-yl dihydrogen phosphate [Tsukada 2009]; 0.000124 mM for (2-amino-8H-indeno[1,2-d][1,3]thiazol-4-yl)methyl dihydrogen phosphate [Tsukada 2009]; 0.000169 mM for (2-amino-5,6-dihydro-4H-benzo[6,7]cyclohepta[1,2-d][1,3]thiazol-9-yl)phosphonic acid [Tsukada 2009]; 0.00084 mM for [(2-amino-4,5-dihydronaphtho[1,2-d][1,3]thiazol-8-yl)methyl]phosphonic acid [Tsukada 2009]; 0.00932 mM for (2-amino-4,5-dihydronaphtho[1,2-d][1,3]thiazol-8-yl)phosphonic acid [Tsukada 2009]; 0.0164 mM for (2-amino-4,5-dihydronaphtho[1,2-d][1,3]thiazol-7-yl)methyl dihydrogen phosphate [Tsukada 2009]; 0.0187 mM for (2-amino-8H-indeno[1,2-d][1,3]thiazol-5-yl)phosphonic acid [Tsukada 2009]; 0.0191 mM for (2-amino-4,5-dihydronaphtho[1,2-d][1,3]thiazol-8-yl)methyl dihydrogen phosphate [Tsukada 2009]; 0.0215 mM for (2-amino-4,5-dihydronaphtho[1,2-d][1,3]thiazol-9-yl)methyl dihydrogen phosphate [Tsukada 2009]
IC50 in Homo sapiens: 0.0284 mM for (2-amino-8H-indeno[1,2-d][1,3]thiazol-4-yl)phosphonic acid [Tsukada 2009]; 0.0417 mM for (2-amino-5,6-dihydro-4H-benzo[6,7]cyclohepta[1,2-d][1,3]thiazol-9-yl)methyl dihydrogen phosphate [Tsukada 2009]; 0.0919 mM for (2-amino-8H-indeno[1,2-d][1,3]thiazol-6-yl)phosphonic acid [Tsukada 2009]; 0.112 mM for 2-amino-4,5-dihydronaphtho[1,2-d][1,3]thiazol-7-yl dihydrogen phosphate [Tsukada 2009]; 0.112 mM for (2-amino-8H-indeno[1,2-d][1,3]thiazol-6-yl)methyl dihydrogen phosphate [Tsukada 2009]; 0.112 mM for (2-amino-8H-indeno[1,2-d][1,3]thiazol-5-yl)methyl dihydrogen phosphate [Tsukada 2009]; 0.146 mM for 2-amino-8H-indeno[1,2-d][1,3]thiazol-6-yl dihydrogen phosphate [Tsukada 2009]; 0.307 mM for 2-amino-8H-indeno[1,2-d][1,3]thiazol-5-yl dihydrogen phosphate [Tsukada 2009]; 0.335 mM for 2-amino-4,5-dihydronaphtho[1,2-d][1,3]thiazol-9-yl dihydrogen phosphate [Tsukada 2009]; 0.354 mM for (2-amino-4,5-dihydronaphtho[1,2-d][1,3]thiazol-7-yl)phosphonic acid [Tsukada 2009]; 0.354 mM for (2-amino-4,5-dihydronaphtho[1,2-d][1,3]thiazol-9-yl)phosphonic acid [Tsukada 2009]; 0.00008 mM for N-([4-bromo-6-[(methylcarbamoyl)amino]pyridin-2-yl]carbamoyl)-5-(2-methoxyethyl)-4-methylthiophene-2-sulfonamide (pH not specified in the publication, temperature not specified in the publication) [Hebeisen 2011]; 0.00013 mM for N-[(6-amino-4-bromopyridin-2-yl)carbamoyl]-5-(2-methoxyethyl)-4-methylthiophene-2-sulfonamide (pH not specified in the publication, temperature not specified in the publication) [Hebeisen 2011]; 0.00014 mM for N-[(6-bromo-1H-indazol-4-yl)carbamoyl]-5-(2-methoxyethyl)-4-methylthiophene-2-sulfonamide (pH not specified in the publication, temperature not specified in the publication) [Hebeisen 2011]; 0.00017 mM for 5-(2-methoxyethyl)-4-methyl-N-([6-[(methylcarbamoyl)amino]-4-(methylsulfanyl)pyridin-2-yl]carbamoyl)thiophene-2-sulfonamide (pH not specified in the publication, temperature not specified in the publication) [Hebeisen 2011]; 0.0002 mM for N-([4-bromo-6-[(2,2,2-trifluoroethyl)amino]pyridin-2-yl]carbamoyl)-5-(2-methoxyethyl)-4-methylthiophene-2-sulfonamide (pH not specified in the publication, temperature not specified in the publication) [Hebeisen 2011]; 0.00022 mM for 5-(2-methoxyethyl)-N-([4-methoxy-6-[(methylcarbamoyl)amino]pyridin-2-yl]carbamoyl)-4-methylthiophene-2-sulfonamide (pH not specified in the publication, temperature not specified in the publication) [Hebeisen 2011]; 0.00029 mM for (2E)-3-(5-bromo-4-hydroxy-2-methoxyphenyl)-1-[4-[(3-methylbut-2-en-1-yl)oxy]phenyl]prop-2-en-1-one (pH not specified in the publication, temperature not specified in the publication) [Hebeisen 2011]
IC50 in Homo sapiens: 0.00033 mM for N-[(5-bromo-1,3-thiazol-2-yl)carbamoyl]-3-chlorobenzenesulfonamide (pH not specified in the publication, temperature not specified in the publication) [Hebeisen 2011]; 0.00033 mM for N-[(6-bromo-1H-indazol-4-yl)carbamoyl]-3-chlorobenzenesulfonamide (pH not specified in the publication, temperature not specified in the publication) [Hebeisen 2011]; 0.00035 mM for N-[(6-bromo-1H-indol-4-yl)carbamoyl]-3-chlorobenzenesulfonamide (pH not specified in the publication, temperature not specified in the publication) [Hebeisen 2011]; 0.00035 mM for 5-(2-hydroxyethyl)-4-methyl-N-[[6-methyl-4-(trifluoromethyl)pyridin-2-yl]carbamoyl]thiophene-2-sulfonamide (pH not specified in the publication, temperature not specified in the publication) [Hebeisen 2011]; 0.0004 mM for N-[(6-amino-4-methoxypyridin-2-yl)carbamoyl]-5-(2-methoxyethyl)-4-methylthiophene-2-sulfonamide (pH not specified in the publication, temperature not specified in the publication) [Hebeisen 2011]; 0.00042 mM for N-[[6-amino-5-fluoro-4-(trifluoromethyl)pyridin-2-yl]carbamoyl]-5-(2-hydroxyethyl)-4-methylthiophene-2-sulfonamide (pH not specified in the publication, temperature not specified in the publication) [Hebeisen 2011]; 0.00052 mM for 2-[3-methyl-5-([[6-methyl-4-(trifluoromethyl)pyridin-2-yl]carbamoyl]sulfamoyl)thiophen-2-yl]ethyl acetate (pH not specified in the publication, temperature not specified in the publication) [Hebeisen 2011]; 0.00053 mM for 5-(2-methoxyethyl)-4-methyl-N-[[6-methyl-4-(trifluoromethyl)pyridin-2-yl]carbamoyl]thiophene-2-sulfonamide (pH not specified in the publication, temperature not specified in the publication) [Hebeisen 2011]; 0.0006 mM for N-[[6-amino-5-fluoro-4-(trifluoromethyl)pyridin-2-yl]carbamoyl]-5-(2-methoxyethyl)-4-methylthiophene-2-sulfonamide (pH not specified in the publication, temperature not specified in the publication) [Hebeisen 2011]; 0.00064 mM for 3-chloro-N-[(3,5-dichlorophenyl)carbamoyl]benzenesulfonamide (pH not specified in the publication, temperature not specified in the publication) [Hebeisen 2011]; 0.00067 mM for 2-[5-([[6-amino-5-fluoro-4-(trifluoromethyl)pyridin-2-yl]carbamoyl]sulfamoyl)-3-methylthiophen-2-yl]ethyl acetate (pH not specified in the publication, temperature not specified in the publication) [Hebeisen 2011]; 0.00076 mM for N-[[6-amino-4-(trifluoromethyl)pyridin-2-yl]carbamoyl]-5-(2-methoxyethyl)-4-methylthiophene-2-sulfonamide (pH not specified in the publication, temperature not specified in the publication) [Hebeisen 2011]

References:
[Zhang 2000] Zhang, F.W.; Zhao, F.K.; Xu, G.J. Molecular cloning, expression and purification of muscle fructose-1,6-bisphosphatase from Zaocys dhumnades: the role of the N-terminal sequence in AMP activation at alkaline pH (2000), Biol. Chem., 381, 561-566.
[Wright 2001] Wright, S.W.; Hageman, D.L.; McClure, L.D.; Carlo, A.A.; Treadway, J.L.; Mathiowetz, A.M.; Withka, J.M.; Bauer, P.H. Allosteric inhibition of fructose-1,6-bisphosphatase by anilinoquinazolines (2001), Bioorg. Med. Chem. Lett., 11, 17-21.
[von Geldern 2006] von Geldern, T.W.; Lai, C.; Gum, R.J.; Daly, M.; Sun, C.; Fry, E.H.; Abad-Zapatero, C. Benzoxazole benzenesulfonamides are novel allosteric inhibitors of fructose-1,6-bisphosphatase with a distinct binding mode (2006), Bioorg. Med. Chem. Lett., 16, 1811-1815.
[Rakus 2005a] Rakus, D.; Maciaszczyk, E.; Wawrzycka, D.; Ulaszewski, S.; Eschrich, K.; Dzugaj, A. The origin of the high sensitivity of muscle fructose 1,6-bisphosphatase towards AMP (2005), FEBS Lett., 579, 5577-5581.
[Lai 2006] Lai, C.; Gum, R.J.; Daly, M.; Fry, E.H.; Hutchins, C.; Abad-Zapatero, C.; von Geldern, T.W. Benzoxazole benzenesulfonamides as allosteric inhibitors of fructose-1,6-bisphosphatase (2006), Bioorg. Med. Chem. Lett., 16, 1807-1810.
[van Poelje 2007] van Poelje, P.D.; Dang, Q.; Erion, M.D. Discovery of fructose-1,6-bisphosphatase inhibitors for the treatment of type 2 diabetes (2007), Curr. Opin. Drug Discov. Devel., 10, 430-437.
[Erion 2007] Erion, M.D.; Dang, Q.; Reddy, M.R.; Kasibhatla, S.R.; Huang, J.; Lipscomb, W.N.; van Poelje, P.D. Structure-guided design of AMP mimics that inhibit fructose-1,6-bisphosphatase with high affinity and specificity (2007), J. Am. Chem. Soc., 129, 15480-15490.
[Dang 2007] Dang, Q.; Kasibhatla, S.R.; Reddy, K.R.; Jiang, T.; Reddy, M.R.; Potter, S.C.; Fujitaki, J.M.; van Poelje, P.D.; Huang, J.; Lipscomb, W.N.; Erion, M.D. Discovery of potent and specific fructose-1,6-bisphosphatase inhibitors and a series of orally-bioavailable phosphoramidase-sensitive prodrugs for the treatment of type 2 diabetes (2007), J. Am. Chem. Soc., 129, 15491-15502.
[Gizak 2008] Gizak, A.; Maciaszczyk, E.; Dzugaj, A.; Eschrich, K.; Rakus, D. Evolutionary conserved N-terminal region of human muscle fructose 1,6-bisphosphatase regulates its activity and the interaction with aldolase (2008), Proteins, 72, 209-216.
[Tsukada 2009] Tsukada, T.; Takahashi, M.; Takemoto, T.; Kanno, O.; Yamane, T.; Kawamura, S.; Nishi, T. Synthesis, SAR, and X-ray structure of tricyclic compounds as potent FBPase inhibitors (2009), Bioorg. Med. Chem. Lett., 19, 5909-5912.
[Hebeisen 2011] Hebeisen, P.; Haap, W.; Kuhn, B.; Mohr, P.; Wessel, H.P.; Zutter, U.; Kirchner, S.; Ruf, A.; Benz, J.; Joseph, C.; Alvarez-Sanchez, R.; Gubler, M.; Schott, B.; Benardeau, A.; Tozzo, E.; Kitas, E. Orally active aminopyridines as inhibitors of tetrameric fructose-1,6-bisphosphatase (2011), Bioorg. Med. Chem. Lett., 21, 3237-3242.
[Dang 2011] Dang, Q.; Liu, Y.; Cashion, D.K.; Kasibhatla, S.R.; Jiang, T.; Taplin, F.; Jacintho, J.D.; Li, H.; Sun, Z.; Fan, Y.; Dare, J.; Tian, F.; Li, W.; Gibson, T.; Lemus, R.; van Poelje, P.D.; Potter, S.C.; Erion, M.D. Discovery of a series of phosphonic Acid-containing thiazoles and orally bioavailable diamide prodrugs that lower glucose in diabetic animals through inhibition of fructose-1,6-bisphosphatase (2011), J. Med. Chem., 54, 153-165.
[Bie 2014] Bie, J.; Liu, S.; Zhou, J.; Xu, B.; Shen, Z. Design, synthesis and biological evaluation of 7-nitro-1H-indole-2-carboxylic acid derivatives as allosteric inhibitors of fructose-1,6-bisphosphatase (2014), Bioorg. Med. Chem., 22, 1850-1862.
[Liao 2014] Liao, B.R.; He, H.B.; Yang, L.L.; Gao, L.X.; Chang, L.; Tang, J.; Li, J.Y.; Li, J.; Yang, F. Synthesis and structure-activity relationship of non-phosphorus-based fructose-1,6-bisphosphatase inhibitors: 2,5-diphenyl-1,3,4-oxadiazoles (2014), Eur. J. Med. Chem., 83, 15-25.
[Rakus 2013] Rakus, D.; Gizak, A.; Kasprzak, A.A.; Zarzycki, M.; Maciaszczyk-Dziubinska, E.; Dzugaj, A. The mechanism of calcium-induced inhibition of muscle fructose 1,6-bisphosphatase and destabilization of glyconeogenic complex (2013), PLoS ONE, 8, e76669.
[Ruf 2016] Ruf, A.; Tetaz, T.; Schott, B.; Joseph, C.; Rudolph, M. Quadruple space-group ambiguity owing to rotational and translational noncrystallographic symmetry in human liver fructose-1,6-bisphosphatase (2016), Acta Crystallogr. Sect. D, 72, 1212-1224 .
[Barciszewski 2016] Barciszewski, J.; Wisniewski, J.; Kolodziejczyk, R.; Jaskolski, M.; Rakus, D.; Dzugaj, A. T-to-R switch of muscle fructose-1,6-bisphosphatase involves fundamental changes of secondary and quaternary structure (2016), Acta Crystallogr. Sect. D, 72, 536-550 .
[Topaz 2019a] Topaz, G.R.; Epiter-Smith, V.; Robolo, C.; Emad, M.; Ford, V.; Daley, J.; Byron, J.; Stieglitz, K.A. Characterization of recombinant fructose 1,6-bisphosphatase (FBPase) gene mutations evidence of inhibition/activation of FBPase protein by gene mutation (2019), Biosci. Rep., 39, BSR20180960.
[Bie 2015] Bie, J.; Liu, S.; Li, Z.; Mu, Y.; Xu, B.; Shen, Z. Discovery of novel indole derivatives as allosteric inhibitors of fructose-1,6-bisphosphatase (2015), Eur. J. Med. Chem., 90, 394-405 .
[Han 2016] Han, X.; Huang, Y.; Zhang, R.; Xiao, S.; Zhu, S.; Qin, N.; Hong, Z.; Wei, L.; Feng, J.; Ren, Y.; Feng, L.; Wan, J. New insight into the binding modes of TNP-AMP to human liver fructose-1,6-bisphosphatase (2016), Spectrochim. Acta A. Mol. Biomol. Spectrosc., 165, 155-160 .